YNCD0024C (SGD:S000006777)
Organism: Saccharomyces cerevisiae S288C
Type: Gene Ontology causal activity model

Annotated activities:
- YNCD0024C acts in translational elongation [curator inference: PMID 9023104]
- YNCD0024C has triplet codon-amino acid adaptor activity [match to sequence model: PMID 9023104]
Other statements:
- YNCD0024C (located in cytosol) [curator inference: PMID 9023104]